Compound: S-Methyl-5-thio-D-ribose 1-phosphate
KEGG compound C04188
Also called: S-Methyl-5-thio-alpha-D-ribose 1-phosphate; S-Methyl-5-thio-5-deoxy-D-ribose 1-phosphate

[Properties]
Formula: C6H13O7PS
Exact mass: 260.0120
Mol weight: 260.20

[Reactions]
5'-Methylthioadenosine + Orthophosphate <=> Adenine + S-Methyl-5-thio-D-ribose 1-phosphate (R01402, EC 2.4.2.28)
ATP + 5-Methylthio-D-ribose <=> ADP + S-Methyl-5-thio-D-ribose 1-phosphate (R04143, EC 2.7.1.100)
S-Methyl-5-thio-D-ribose 1-phosphate <=> S-Methyl-5-thio-D-ribulose 1-phosphate (R04420, EC 5.3.1.23)
5'-S-Methyl-5'-thioinosine + Orthophosphate <=> Hypoxanthine + S-Methyl-5-thio-D-ribose 1-phosphate (R09668, EC 2.4.2.44)

[Pathways]
Cysteine and methionine metabolism (map00270)
Biosynthesis of plant secondary metabolites (map01060)
Metabolic pathways (map01100)

[Modules]
Methionine salvage pathway (M00034)

[Cross-references]
PubChem: 6864
ChEBI: 165241 27859
J-GLOBAL: J2.401.247F
